OAS2: innate immunity interactions
Curated in InnateDB. Organism: Homo sapiens.

APP interacts with OAS2 (physical association). protein array, PMID 21832049
Ipo13 interacts with OAS2 (physical association). two hybrid, PMID 27993670
NOD2 interacts with OAS2 (physical association). coimmunoprecipitation, monocyte, peripheral blood, PMID 19853919; tandem affinity purification, monocyte, peripheral blood, PMID 19853919
OAS2 interacts with POLR2F (transcriptional regulation; OAS2 dna). chromatin immunoprecipitation assay, lymphocyte, Burkitt lymphoma cell line, PMID 23994473